Automatic matches of the figure's words to Homo sapiens gene names (unchecked): APC, LCK, ZAP70, PTPN22

Caption: Proper tuning of TCR activation is critical for the functional regulation of helper T-cells, including cytokine production, lymphocyte differentiation, clonal expansion, and cytotoxic effector functions. The biochemical signal initiated by TCR triggering is dynamically regulated by protein tyrosine kinases and phosphatases. Fine molecular coordination is required to maintain the feedback loop necessary to avoid lymphocyte hyper-reactivity and the breaking of immune tolerance. ACS patients have excessive amplification of proximal TCR-mediated signals and unbalanced downstream molecular phosphorylation. CREB = cyclic adenosine monophosphate response element-binding protein; LCK= lymphocyte-specific protein tyrosine kinase; MAPK= mitogen-activated protein kinase; PTPN22 = protein tyrosine phosphatase nonreceptor type 22; STAT = signal transducer and activator of transcription; TCR = T-cell receptor; Zap70 = zeta-chain-associated protein kinase of 70 kD. Other abbreviations as in .
Paper: Adaptive Immunity Dysregulation in Acute Coronary Syndromes: From Cellular and Molecular Basis to Clinical Implications. Davide Flego, et al. J Am Coll Cardiol. ;68(19):2107-2117. PMC5651170, Figure 2
Pathway figure: Adaptive Immunity Dysregulation in Acute Coronary Syndromes: From Cellular and Molecular Basis to Clinical Implications
